Peptidoglycan biosynthesis in Lactococcus lactis
Subsystem of Koduru2022 - Lactococcus lactis subsp. lactis IL1403 (BioModels MODEL2210190010), a genome-scale metabolic model of Lactococcus lactis. It holds 18 reactions and 17 genes.

- ATP + L_Lysine + UDP N acetylmuramoyl L alanyl D glutamate → ADP + H + Phosphate + UDP N acetylmuramoyl L alanyl D glutamyl L lysine in the cytoplasm. UDP N acetylmuramoyl L alanyl D glutamate lysine synthetase alpha glutamate (EC 6.3.2.7), encoded by COBRAProtein518 or COBRAProtein517.
- D Alanyl D alanine + ATP + UDP N acetylmuramoyl L alanyl D glutamyl L lysine → ADP + Phosphate + UDP N acetylmuramoyl L alanyl D glutamyl L lysyl D alanyl D alanine in the cytoplasm. UDP N acetylmuramoyl L alanyl D glutamyl L lysyl D alanyl D alanine synthetase alpha glutamate (EC 6.3.2.10), encoded by COBRAProtein532.
- UDP N acetylmuramoyl L alanyl D glutamyl L lysyl D alanyl D alanine + Undecaprenyl_phosphate → Undecaprenyl diphospho N acetylmuramoyl L alanyl D glutamyl L lysyl D alanyl D alanine + UMP in the cytoplasm. phospho N acetylmuramoyl pentapeptide transferase alpha glutamate (EC 2.7.8.13), encoded by COBRAProtein390.
- Undecaprenyl diphospho N acetylmuramoyl L alanyl D glutamyl L lysyl D alanyl D alanine + UDP N acetyl D glucosamine → H + Undecaprenyl diphospho N acetylmuramoyl N acetylglucosamine L alanyl D glutamyl L lysyl D alanyl D alanine + UDP in the cytoplasm. UDP N acetylglucosamine N acetylmuramyl pentapeptide pyrophosphoryl undecaprenol N acetylglucosamine transferase (EC 2.4.1.227), encoded by COBRAProtein521.
- Phosphoenolpyruvate + UDP N acetyl D glucosamine → Phosphate + UDP N acetyl 3 O 1 carboxyvinyl D glucosamine in the cytoplasm. UDP N acetylglucosamine 1 carboxyvinyltransferase (EC 2.5.1.7), encoded by COBRAProtein520 or COBRAProtein519.
- Undecaprenyl-diphospho-N-acetylmuramoyl-L-alanyl-gamma-D-glutamyl-L-lysyl-D-alanyl-D-alanine + UDP N acetyl D glucosamine → H + Undecaprenyl-diphospho-N-acetylmuramoyl-(N-acetylglucosamine)-L-alanyl-gamma-D-glutamyl-L-lysyl-D-alanyl-D-alanine + UDP in the cytoplasm. undecaprenyldiphospho-muramoylpentapeptide beta-N-acetylglucosaminyltransferase (EC 2.4.1.227), encoded by COBRAProtein521.
- Undecaprenyl-diphospho-N-acetylmuramoyl-(N-acetylglucosamine)-L-alanyl-gamma-D-glutamyl-L-lysyl-D-alanyl-D-alanine → Undecaprenyl_diphosphate + peptido1-LLA in the cytoplasm. peptidoglycan glycosyltransferase (EC 2.4.1.129), encoded by COBRAProtein682 or COBRAProtein682.
- H2O + Undecaprenyl_diphosphate → H + Phosphate + Undecaprenyl_phosphate in the cytoplasm. undecaprenyl diphosphatase (EC 3.6.1.27), no gene assigned.
- UDP N acetyl D glucosamine + Undecaprenyl_phosphate → UMP + Undecaprenyl diphospho N acetyl glucosamine in the cytoplasm. UDP N acetylglucosamineundecaprenylphosphate N acetylglucosamine 1 phosphate transferase (EC 2.7.8.33), encoded by COBRAProtein16.
- Undecaprenyl_phosphate + UDP-N-acetylmuramoyl-L-alanyl-D-glutamyl-meso-2,6-diaminopimeloyl-D-alanyl-D-lactate → Undecaprenyl-diphospho-N-acetylmuramoyl-L-alanyl-D-glutamyl-meso-2,6-diaminopimeloyl-D-alanyl-D-lactate + UMP in the cytoplasm. phospho-N-acetylmuramoyl-pentapeptide-transferase (meso-2 (EC 2.7.8.13), encoded by COBRAProtein390.
- UDP N acetyl D glucosamine + Undecaprenyl-diphospho-N-acetylmuramoyl-L-alanyl-D-glutamyl-meso-2,6-diaminopimeloyl-D-alanyl-D-lactate → H + Undecaprenyl-diphospho-N-acetylmuramoyl-(N-acetylglucosamine)-L-alanyl-D-glutamyl-meso-2,6-diaminopimeloyl-D-alanyl-D-lactate + UDP in the cytoplasm. UAGPT5 (EC 2.4.1.227), encoded by COBRAProtein521.
- Undecaprenyl-diphospho-N-acetylmuramoyl-(N-acetylglucosamine)-L-alanyl-D-glutamyl-meso-2,6-diaminopimeloyl-D-alanyl-D-lactate → peptidoglycan with D-lac as C-terminal residue to form pentadepsipeptide + Undecaprenyl_diphosphate in the cytoplasm. peptidoglycan glycosyltransferase (EC 2.4.1.129), encoded by (COBRAProtein405 and COBRAProtein407 and COBRAProtein409) or (COBRAProtein405 and COBRAProtein407 and COBRAProtein406).
- ATP + Undecaprenol → ADP + H + Undecaprenyl_phosphate in the cytoplasm. undecaprenol kinase (EC 2.7.1.66), encoded by COBRAProtein527 or COBRAProtein528.
- D Alanyl D alanine + ATP + UDP-N-acetylmuramoyl-L-alanyl-gamma-D-glutamyl-L-lysine → ADP + H + Phosphate + UDP-N-acetylmuramoyl-L-alanyl-gamma-D-glutamyl-L-lysyl-D-alanyl-D-alanine in the cytoplasm. UDP-N-acetylmuramoyl-L-alanyl-D-glutamyl-L-lysine:alanyl-D-alanine ligase (ADP-forming) (EC 6.3.2.10), encoded by COBRAProtein532.
- D Alanyl D alanine + H2O → 2 D-Alanine in the cytoplasm. D-alanine-D-alanine dipeptidase (EC 3.4.17.14), encoded by COBRAProtein573.
- H2O + UDP-N-acetylmuramoyl-L-alanyl-D-glutamyl-meso-2,6-diaminopimeloyl-D-alanyl-D-alanine ⇌ D-Alanine + UDP-N-acetylmuramoyl-L-alanyl-D-gamma-glutamyl-meso-2,6-diaminopimelate-D-alanine in the cytoplasm. D-alanyl-D-alanine carboxypeptidase (EC 3.4.17.8), encoded by COBRAProtein589 or COBRAProtein573.
- H2O + peptido1_LLA → D-Alanine + peptido_LLA in the cytoplasm. serine-type D-Ala-D-Ala carboxypeptidase (EC 3.4.16.4), encoded by COBRAProtein573.
- H2O + gdpman → GDP + H + D-Mannose in the cytoplasm. GDP-mannose mannosyl hydrolase, encoded by COBRAProtein682 or COBRAProtein682 or COBRAProtein682 or COBRAProtein682.

Genes: COBRAProtein16, COBRAProtein390, COBRAProtein682, COBRAProtein518, COBRAProtein517, COBRAProtein520, COBRAProtein519, COBRAProtein521, COBRAProtein527, COBRAProtein528, COBRAProtein532, COBRAProtein405, COBRAProtein407, COBRAProtein409, COBRAProtein406, COBRAProtein573, COBRAProtein589